iSBO_1134: Glycine and Serine Metabolism
Organism: Shigella boydii Sb227
14 reactions and 13 genes.

1. D-serine dehydrogenase
   NADP+ + D-Serine <-> 2-Aminomalonate semialdehyde + H+ + NADPH  (cytosol)
   Genes: ydfG

2. L-serine dehydrogenase, EC 1.1.1.276
   NADP+ + L-Serine <-> 2-Aminomalonate semialdehyde + H+ + NADPH  (cytosol)
   Genes: ydfG

3. Glycerate kinase, EC 2.7.1.31, 2.7.1.165
   ATP + (R)-Glycerate -> D-Glycerate 2-phosphate + ADP + H+  (cytosol)
   Genes: yhaD

4. N-methyltryptophan oxidase, EC 1.5.3.2
   N-Methyltryptophan + H2O + O2 -> Formaldehyde + Hydrogen peroxide + L-Tryptophan  (cytosol)
   Genes: solA

5. Phospho-L-serine phosphatase (periplasmic), EC 3.1.3.3
   H2O + O-Phospho-L-serine -> Phosphate + L-Serine  (periplasm)
   Genes: aphA

6. Sarcosine oxidase, EC 1.5.3.1
   H2O + O2 + Sarcosine -> Formaldehyde + Glycine + Hydrogen peroxide  (cytosol)
   Genes: solA

7. Glycine hydroxymethyltransferase, reversible, EC 2.1.2.1
   L-Serine + 5,6,7,8-Tetrahydrofolate <-> Glycine + H2O + 5,10-Methylenetetrahydrofolate  (cytosol)
   Genes: glyA

8. Glycine C-acetyltransferase, EC 2.3.1.29, 2.3.1.37
   Acetyl-CoA + Glycine <-> L-2-Amino-3-oxobutanoate + CoA  (cytosol)
   Genes: kbl

9. Phosphoglycerate dehydrogenase, EC 1.1.1.95
   3-Phospho-D-glycerate + NAD+ -> 3-Phosphohydroxypyruvate + H+ + NADH  (cytosol)
   Genes: serA

10. Phosphoserine transaminase, EC 2.6.1.52
   3-Phosphohydroxypyruvate + L-Glutamate -> 2-Oxoglutarate + O-Phospho-L-serine  (cytosol)
   Genes: serC

11. Phosphoserine phosphatase (L-serine), EC 3.1.3.3
   H2O + O-Phospho-L-serine -> Phosphate + L-Serine  (cytosol)
   Genes: serB

12. L-serine deaminase, EC 4.3.1.15, 4.3.1.19, 4.3.1.17
   L-Serine -> Ammonium + Pyruvate  (cytosol)
   Genes: sdaB or sdaA

13. D-serine deaminase, EC 4.3.1.18
   D-Serine -> Ammonium + Pyruvate  (cytosol)
   Genes: dsdA

14. L-threonine dehydrogenase, EC 1.1.1.103
   NAD+ + L-Threonine -> L-2-Amino-3-oxobutanoate + H+ + NADH  (cytosol)
   Genes: tdh